heart development enabled by dspa dspb Drer
Organism: Danio rerio
Type: Gene Ontology causal activity model
Gene products: dspa, dspb

Activities:
1. activity of dspa [PMID 38057295]
   is causally upstream of or within heart development [PMID 38057295]
2. activity of dspb [PMID 38057295]
   is causally upstream of or within heart development [PMID 38057295]
3. activity of dspa [PMID 38057295]
   is causally upstream of or within desmosome organization [PMID 38057295]
4. activity of dspb [PMID 38057295]
   is causally upstream of or within desmosome organization [PMID 38057295]